Drug: Flumazenil (JAN/USP/INN)
KEGG drug D00697
Also called: Romazicon (TN)

## Properties
  Formula: C15H14FN3O3
  Exact mass: 303.1019
  Mol weight: 303.29

## Efficacy
  Antidote (benzodiazepines), Respiratory stimulant

## Pathways of the targets
  Neuroactive ligand-receptor interaction (hsa04080)
  GABAergic synapse (hsa04727)

## Classification
  Anatomical Therapeutic Chemical (ATC) classification > V VARIOUS > V03 ALL OTHER THERAPEUTIC PRODUCTS > V03A ALL OTHER THERAPEUTIC PRODUCTS > V03AB Antidotes > V03AB25 Flumazenil
  Therapeutic category of drugs in Japan > 2  Agents affecting individual organs > 22  Respiratory organ agents > 221  Respiratory stimulants > 2219  Others
  Target-based classification of drugs > Ion channels > Ligand-gated ion channels > GABA (ionotropic) > GABR

## Comment
  Same as: C07825
  Therapeutic category: 2219
  ATC code: V03AB25
  Product: D00697<JP/US>

## Cross-references
  CAS: 78755-81-4
  PubChem: 7847762
  ChEBI: 5103
  PDB-CCD: FYP[PDBj]
  LigandBox: D00697
  J-GLOBAL: J23.594F
